Text mining of the figure suggests these Homo sapiens genes: CDH1, EGFR, TLR4

Caption: Overall, pyrazole significantly up-regulate E-cadherin expression and regulated MMP-2 expression in A549 cells. Moreover, pyrazole inhibited the expression of TNF-α and NF-κB-p65 which specifically blocked NF-κB activation which was stimulated by TNF-α. The above anti-cancer effect was also substantiated by the role of pyrazole in regulating LPS-induced levels of cytokines and inflammatory mediators such as IL-6, TNF-α, iNOS and COX-2 in A549 cells as represented in the .
Paper: Targeting NF-κB mediated cell signaling pathway and inflammatory mediators by 1,2-diazole in A549 cells in vitro. Venugopal Vinod Prabhu, et al. Biotechnol Rep (Amst). 2021 Mar;29:e00594. PMC7868824, F8
Pathway figure: Overall, pyrazole significantly up-regulate E-cadherin expression and regulated MMP-2 expression in A549 cells
